LCOR-VDR complex
Homo sapiens, CORUM

LCOR binds to the ligand binding domain of the vitamin D receptor (VDR) in a ligand-dependent manner.

Functions: nucleus; regulation of DNA-templated transcription; cellular response to vitamin D
Drugs: Using luciferase reporter gene experiments in COS-7 cells, it was shown that vitamin D3 increases formation and the activity of the LCOR-VDR complex (PMID: 12535528). However, LCOR acts as nuclear receptor corepressor.
Cell line: in vitro
Purification: gst pull down
Reference: PMID 12535528

Subunits (2):
- LCOR (ligand dependent nuclear receptor corepressor): Ligand-dependent corepressor
- VDR (vitamin D receptor): Vitamin D3 receptor
